Caption: A schematic cartoon depicting the potential molecular mechanism by which shear stress regulates the activity of NF-κB. Shear stress acts on integrins to turn on the Flk-1/Cbl complex via the actin network. The subsequently phosphorylated Cbl can recruit PI3K, which eventually leads to the translocation of NF-κB and the induction of transcriptional activity. The block arrows represent the signaling transduction between different molecules.
Paper: Shear Stress Regulates the Flk-1/Cbl/PI3K/NF-κB Pathway Via Actin and Tyrosine Kinases. Yingxiao Wang, et al. Cell Mol Bioeng. ;2(3):341-350. PMC2790296, F6
Pathway figure: Shear stress regulates the activity of NFKB
